Automatic matches of the figure's words to Homo sapiens gene names (unchecked): SIGIRR, MYD88, MTOR

Caption: TIR8/SIGIRR, a negative regulatory receptor of ILR and TLR signaling. TIR8/SIGIRR is composed by a single extracellular Ig domain, a transmembrane domain, an intracellular conserved TIR domain and a long intracellular tail. Two replaced amino acid in the TIR domain (Cys 222, Leu 305) are potentially involved in non-conventional activation. TIR8/SIGIRR is an orphan receptor, but IL-36Ra has been proposed as a TIR8/SIGIRR ligand in glial cells. TIR8/SIGIRR inhibits ILR and TLR signaling by competing with MyD88 and IRAK recruitment at the TIR domain thus dampening the signaling pathway leading to NF-kB activation. In T cells and epithelial cells, TIR8/SIGIRR inhibits IL-1-dependent activation of the Akt- mTOR pathway and of JNK, thus controlling cell proliferation and survival. In vivo studies in gene-targeted mice demonstrate that Tir8/Sigirr acts as a non-redundant negative regulator in different inflammatory conditions dependent on ILRs or TLRs.
Paper: Decoys and Regulatory “Receptors” of the IL-1/Toll-Like Receptor Superfamily. Cecilia Garlanda, et al. Front Immunol. 2013;4:180. PMC3705552, Figure 2
Pathway figure: TIR8/SIGIRR, a negative regulatory receptor of ILR and TLR signaling
